Curated chemical-gene interactions, Comparative Toxicogenomics Database
Organism: Homo sapiens

The compound affects the activity of protein:
- NR1I2 (PMID 23611293)

Interactions in context:
- the compound binds to and results in decreased activity of TACR2 protein (PMID 9413022)

Compound: SR 144190 (MeSH C110304)
